MNXR114789: naphthalene-1,2,4,8-tetrol hydro-lyase (juglone-forming)

Reaction: naphthalene-1,2,4,8-tetrol (MNXM162414) = juglone (MNXM3626) + H2O (WATER)
Mass and charge balanced.
Compounds:
- naphthalene-1,2,4,8-tetrol (MNXM162414; chebi:133723), C10H8O4, charge 0, SMILES OC1=CC(O)=C(O)C2=C(O)C=CC=C12
- juglone (MNXM3626; chebi:15794), C10H6O3, charge 0, SMILES O=C1C=CC(=O)C2=C(O)C=CC=C12
- H2O (WATER; mnx:WATER), H2O, charge 0, SMILES [H]O[H]
EC numbers: 1.17.3.4 (juglone 3-hydroxylase)

The same reaction in each source database:
- KEGG R11495 (naphthalene-1,2,4,8-tetrol hydro-lyase (juglone-forming)): Juglone + H2O <=> Naphthalene-1,2,4,8-tetrol
- MetaCyc RXN-18102: 2 H2O + 2 juglone = 2 3,5-dihydroxy-1,4-naphthoquinol
- Rhea 50748: juglone + H2O = naphthalene-1,2,4,8-tetrol
- ModelSEED rxn44987: 2 H2O + 2 Juglone = 2 3,5-dihydroxy-1,4-naphthoquinol
